VPS36 (Homo sapiens): relations recorded in Comparative Toxicogenomics Database

VPS36 is affected by (+)-catechin [PMID 24763279]; 2,2',4,4'-Tetrabromodiphenyl ether [PMID 31675489]; 2,3,7,8-tetrachlorodibenzodioxine [PMID 21632981]; 2,4,6-tribromophenol [PMID 31675489]; 2,4-dibromophenyl 2,4,6-tribromophenyl ether [PMID 31675489]; 3,3',5,5'-tetrabromobisphenol A [PMID 31675489]; Resveratrol [PMID 23557933]; aristolochic acid A [PMID 33212167]; benzo[a]pyrene [PMID 27901495]; bisphenol A [PMID 31675489, 33376534]; cobalt dichloride [PMID 19320972]; copper(II) sulfate [PMID 19549813]; cyclosporin A [PMID 25562108]; decabromodiphenyl ether [PMID 31675489]; dicrotophos [PMID 28302478]; doxorubicin [PMID 29803840]; ivermectin [PMID 32959892]; methyl methanesulfonate [PMID 23649840]; methylmercury chloride [PMID 23103053, 28001369]; paracetamol [PMID 21420995, 33387578]; potassium chromate [PMID 22714537]; quercetin [PMID 21632981]; sunitinib [PMID 31533062]; valproic acid [PMID 25979313, 29154799].